Organism: Xanthobacter versatilis

Sub-pathway: sulfoacetaldehyde from phosphoenolpyruvate and sulfite
Step 1 of 4: Phosphosulfolactate synthase, gene xecG (Xaut_5052), UniProt Q9AF21, EC 4.4.1.19
  (2R)-O-phospho-3-sulfolactate = phosphoenolpyruvate + sulfite + H(+) [RHEA:22784]
  Function: Catalyzes the addition of sulfite to phosphoenolpyruvate (PEP) to yield (2R)-phospho-3-sulfolactate (PSL).

Pathway: coenzyme M biosynthesis (cofactor biosynthesis) in Xanthobacter versatilis.
